# Aph1a-Psen1-Ncstn complex
Organism: Mus musculus
Source: CORUM 5.0

Subunits:
Aph1a
Ncstn
Psen1